Drug: Pomalidomide (JAN/USAN/INN)
KEGG drug D08976
Also called: Pomalyst (TN)

## Properties
Formula: C13H11N3O4
Exact mass: 273.0750
Mol weight: 273.24

## Efficacy
Antineoplastic, Immunomodulator

## Diseases
Multiple myeloma

## Targets
TNF (TNFA, TNFSF2)
IL6

## Pathways of the targets
Cytokine-cytokine receptor interaction (hsa04060)
Apoptosis (hsa04210)
Hematopoietic cell lineage (hsa04640)
Natural killer cell mediated cytotoxicity (hsa04650)
T cell receptor signaling pathway (hsa04660)
TNF signaling pathway (hsa04668)

## Metabolism
Enzyme: CYP1A2, CYP3A4

## Class
Antineoplastic
DG03350  Thalidomide derivative
Metabolizing enzyme substrate
DG01892  CYP1A2 substrate
DG01633  CYP3A/CYP3A4 substrate
DG02913  CYP3A4 substrate

## Classification
Anatomical Therapeutic Chemical (ATC) classification > L ANTINEOPLASTIC AND IMMUNOMODULATING AGENTS > L04 IMMUNOSUPPRESSANTS > L04A IMMUNOSUPPRESSANTS > L04AX Other immunosuppressants > L04AX06 Pomalidomide
USP drug classification > Antineoplastics > Immunomodulatory Agents > Imides > Pomalidomide
Therapeutic category of drugs in Japan > 4  Agents affecting cellular function > 42  Antineoplastics > 429  Miscellaneous > 4291  Other Antitumors
Drug groups > Antineoplastic > DG03350  Thalidomide derivative
Drug groups > Metabolizing enzyme substrate > DG01892  CYP1A2 substrate
Drug groups > Metabolizing enzyme substrate > DG01633  CYP3A/CYP3A4 substrate > DG02913  CYP3A4 substrate
Target-based classification of drugs > Cytokines and receptors > Cytokines > Interleukins > IL6
Target-based classification of drugs > Cytokines and receptors > Cytokines > Tumor necrosis factors > TNF (TNFA, TNFSF2)
New drug approvals in the USA [br08319.html] > New molecular entities and new therapeutic biological products
New drug approvals in Europe [br08329.html] > European public assessment reports (EPAR) authorised medicine
New drug approvals in Japan [br08318.html] > Drugs with new active ingredients
New drug approvals in the USA, Europe and Japan [br08328.html] > Approval dates by FDA, EMA and PMDA
Drug metabolizing enzymes and transporters [br08309.html] > Drug metabolizing enzymes

## Comment
Thalidomide analog
Therapeutic category: 4291
ATC code: L04AX06
Product: D08976<JP/US>

## Cross-references
CAS: 19171-19-8
PubChem: 96025659
LigandBox: D08976
